Direct targeting of MEK1/2 and RSK2 by silybin induces cell cycle arrest and inhibits melanoma cell growth
Direct targeting of MEK1/2 and RSK2 by silybin induces cell cycle arrest and inhibits melanoma cell growth. Mee-Hyun Lee, et al. Cancer Prev Res (Phila). ;6(5):455-465. PMC3644346, Fig. 6

In melanoma, the mutation of BRAF (V600E) constitutively activates the down–stream kinase MEK1/2, which phosphorylates ERK2. Phosphorylated ERK2 activates RSK2, which transmits a signal downstream to transcription factors, such as AP-1, NF-κB and STAT3, and induces their transcriptional activity to express cyclin D1. Silybin inhibits this oncogenic signaling pathway by direct regulation of MEK1/2 and RSK2.

Text mining of the figure suggests these Homo sapiens genes: JUND, JUNB, FOSL1, MAPK1, FOSL2, JUN, MAP2K2, STAT3, MAP2K1, RPS6KA3, BRAF, FOSB, FOS, NFKB1
